Reaction: O-[S-(5Z,17Z-hexatriacontadienoylpantetheine)-4'-phosphoryl]-L-serine residue + Malonyl-acyl-carrierprotein- = O-[S-3-oxo-(7Z,19Z-octatriacontadienoylpantetheine)-4'-phosphoryl]-L-serine residue + CO2 + ACP
Not balanced or not checked.

The same reaction in each source database:
- ModelSEED: Malonyl-acyl-carrierprotein- + a cis,cis-delta5,17-C36:2-[acp] = CO2 + ACP + a cis,cis-delta7,19-3-oxo-C38:2-[acp]

Names: cis,cis-delta7,19-3-oxo-C38:2-[acyl-carrier protein] synthase

Source identifiers: ModelSEED rxn45597
MetaNetX MNXR186387
